Limonene degradation: steps and enzymes across species

Class: Terpene metabolism. Curated in 1 organisms.

Members:
- (-)-trans-carveol dehydrogenase (EC 1.1.1.n4), 1 protein: (1S,5R)-carveol + NAD(+) = (R)-carvone + NADH + H(+); (1S,5S)-carveol + NAD(+) = (S)-carvone + NADH + H(+)
